Curated chemical-gene interactions, Comparative Toxicogenomics Database
Organism: Rattus norvegicus

The compound results in increased secretion of protein:
- Pomc (PMID 2846107)

Effects on cell and tissue processes:
- [Methionine co-treated with the compound] results in increased negative regulation of heart contraction, in Heart (PMID 8642465)

Compound: Nitrous Oxide (MeSH D009609)
